Curated chemical-gene interactions, Comparative Toxicogenomics Database
Organism: Rattus norvegicus

Effects on cell and tissue processes:
- the compound results in decreased membrane lipid catabolic process, in Kidney (PMID 10369085)
- the compound affects regulation of blood pressure, in Cardiovascular System (PMID 2147173)

Compound: dazmegrel (MeSH C039242)
